Drug: Lufotrelvir (USAN)
KEGG drug D12172

Properties:
  Formula: C24H33N4O9P
  Exact mass: 552.1985
  Mol weight: 552.51

Efficacy:
  Antiviral

Targets:
  SARS coronavirus 3C-like proteinase

Pathways of the targets:
  Viral genome structure (ko03230)
  Coronavirus disease - COVID-19 (ko05171)

Class:
  Antiviral
  DG03174  Anti-SARS-CoV-2 agent
  DG03347  COVID 3CL protease inhibitor

Classification:
  Drug groups > Antiviral > DG03174  Anti-SARS-CoV-2 agent > DG03347  COVID 3CL protease inhibitor
  Antimicrobials > Antivirals > Polyprotein cleavage inhibitor > SARS-CoV 3C protease inhibitor

Comment:
  Treatment of SARS-CoV-2 and other coronavirus infections

Cross-references:
  CAS: 2468015-78-1
  PubChem: 497620585
  PDB-CCD: 80I[PDBj]
